Organism: Homo sapiens
Source: CPAD, pathway

Members (14):
BMP4, CCL21, CCN1, CCR7, ERBB2, FAM83D, HMGB1, ITGAV, KIF15, MYC, NKX2-8, NTN1, SPINK1, YBX1

Category: MEK-ERK signaling pathway